A KEGG ortholog group

[Reactions catalysed]
  Paromamine + Oxygen <=> 6'-Dehydro-6'-oxoparomamine + Hydrogen peroxide (R08896)
  6'''-Deamino-6'''-hydroxyneomycin C + Oxygen <=> 6'''-Deamino-6'''-oxoneomycin C + Hydrogen peroxide (R08902)

[Pathways]
  Neomycin, kanamycin and gentamicin biosynthesis (map00524)
  Biosynthesis of secondary metabolites (map01110)

[Functional classification]
  Enzymes > 1. Oxidoreductases > 1.1  Acting on the CH-OH group of donors > 1.1.3  With oxygen as acceptor > 1.1.3.43  paromamine 6'-oxidase
  Enzymes > 1. Oxidoreductases > 1.1  Acting on the CH-OH group of donors > 1.1.3  With oxygen as acceptor > 1.1.3.44  6'''-hydroxyneomycin C oxidase

The ortholog described above: paromamine 6'-oxidase / 6'''-hydroxyneomycin C oxidase
KEGG ortholog K20565
Symbol: neoG, neoQ
EC: 1.1.3.43, 1.1.3.44

[Cross-references]
  COG: COG2303

[References]
  Kudo F et al. Biosynthesis of 2-deoxystreptamine by three crucial enzymes in Streptomyces fradiae NBRC 12773. J Antibiot (Tokyo) 58:766-74 (2005) doi:10.1038/ja.2005.104
  Huang F et al. Elaboration of neosamine rings in the biosynthesis of neomycin and butirosin. Chembiochem 8:283-8 (2007) doi:10.1002/cbic.200600371
